A KEGG ortholog group

Pathways:
  Cadherin signaling (map04519)

Diseases:
  Retinoblastoma (H01513)
  Teebi hypertelorism syndrome (H02853)
  Elsahy-Waters syndrome (H02926)

Functional classification:
  KEGG Orthology (KO) > Brite Hierarchies > Protein families: signaling and cellular processes > Cell adhesion molecules
  Cell adhesion molecules > Cadherins > Major cadherins

This ortholog is cadherin 11, type 2, OB-cadherin.
KEGG ortholog K06803
Symbol: CDH11

Genes in model organisms:
  Homo sapiens (human): CDH11
  Mus musculus (house mouse): Cdh11
  Rattus norvegicus (rat): Cdh11
  Danio rerio (zebrafish): cdh11

References:
  Okazaki M et al. Molecular cloning and characterization of OB-cadherin, a new member of cadherin family expressed in osteoblasts. J Biol Chem 269:12092-8 (1994) PMID:8163513
  Potter E et al. The cadherin-catenin system: implications for growth and differentiation of endocrine tissues. Endocr Rev 20:207-39 (1999) doi:10.1210/edrv.20.2.0362
